A mathematical model (Homo sapiens)

Compartments: Solid_tumour (size 1) NCIT:C9292, NCIT:C94498

Species
- CAR_T-cells: symbol CAR_T_cells; initial 4e+08; CL:0000084; NCIT:C137999
- Tumour_cells: initial 6.7e+09; CL:0001063; BTO:0006256; CHEBI:144829

Reactions
1. CAR_T-cell_proliferation: (nothing) => CAR_T-cells
   modifier: Tumour_cells (raises the rate)
   rate = Solid_tumour * Rate_Law_for_CAR_T_cell_proliferation(rho_C, CAR_T_cells, Tumour_cells, g_T)
   GO:0042098
2. CAR_T-cell_depletion: CAR_T-cells => (nothing)
   modifier: Tumour_cells (raises the rate)
   rate = Solid_tumour * Rate_Law_for_CAR_T_cell_depletion(alpha_1, CAR_T_cells, Tumour_cells, g_C, tao_C)
   GO:0008219, NCIT:C175900
3. tumour_growth: (nothing) => Tumour_cells
   rate = Solid_tumour * Rate_Law_for_tumour_growth(rho_T, Tumour_cells)
   NCIT:C28378, GO:0040007
4. tumour_death: Tumour_cells => (nothing)
   modifier: CAR_T-cells (raises the rate)
   rate = Solid_tumour * Rate_Law_for_tumour_death(alpha_2, CAR_T_cells, Tumour_cells)
   GO:0008219

Functions
- Rate_Law_for_tumour_growth(rho_T, T) = rho_T * T
- Rate_Law_for_tumour_death(alpha_2, C, T) = alpha_2 * C * T
- Rate_Law_for_CAR_T_cell_proliferation(rho_C, C, T, g_T) = rho_C * C * T / (g_T + T)
- Rate_Law_for_CAR_T_cell_depletion(alpha_1, C, T, g_C, tao_C) = alpha_1 * C * T / (g_C + C) + 1 / tao_C * C

Parameters
rho_C = 0.9 1/d; g_T = 1e+10 #; alpha_1 = 0.04 1/d; g_C = 2e+09 #; tao_C = 7 d; rho_T = 0.02 1/d; alpha_2 = 2.5e-10 1/(d)

This is Leon-Triana2021 - Competition between tumour cells and single-target CAR T-cells (BioModels BIOMD0000001013).

Organism: Homo sapiens
Publication: PMID 33572301
Annotated as: NCIT:C94498, DOID:162, NCIT:C15438, GO:0002837, NCIT:C126102

This model of the use of chimeric antigen receptor (CAR)-T cell therapy in the treatment of solid tumours is described in the article: "Dual-Target CAR-Ts with On- and Off-Tumour Activity May Override Immune Suppression in Solid Cancers: A Mathematical Proof of Concept" Odelaisy León-Triana, Antonio Pérez-Martínez, Manuel Ramírez-Orellana and Víctor M. Pérez-García Cancers 2021, 13, 703.; doi: 10.3390/cancers13040703
Comment: This is the first mathematical model, derived from equations 1 and 2, used in the paper. Reproduction of Fig. 5a was achieved by setting alpha_1 = 0.04, different to the value quoted in the article caption for Fig. 5.
Abstract: Chimeric antigen receptor (CAR)-T cell-based therapies have achieved substantial success against B-cell malignancies, which has led to a growing scientific and clinical interest in extending their use to solid cancers. However, results for solid tumours have been limited up to now, in part due to the immunosuppressive tumour microenvironment, which is able to inactivate CAR-T cell clones. In this paper we put forward a mathematical model describing the competition of CAR-T and tumour cells, taking into account their immunosuppressive capacity. Using the mathematical model, we show that the use of large numbers of CAR-T cells targetting the solid tumour antigens could overcome the immunosuppressive potential of cancer. To achieve such high levels of CAR-T cells we propose, and study computationally, the manufacture and injection of CAR-T cells targetting two antigens: CD19 and a tumour-associated antigen. We study in silico the resulting dynamics of the disease after the injection of this product and find that the expansion of the CAR-T cell population in the blood and lymphopoietic organs could lead to the massive production of an army of CAR-T cells targetting the solid tumour, and potentially overcoming its immune suppression capabilities. This strategy could benefit from the combination with PD-1 inhibitors and low tumour loads. Our computational results provide theoretical support for the treatment of different types of solid tumours using T cells engineered with combination treatments of dual CARs with on- and off-tumour activity and anti-PD-1 drugs after completion of classical cytoreductive treatments.